Possible Homo sapiens genes, matched automatically to the figure's text: HIF1A, SETD2, ARNT, GSK3A, GSK3B, PIK3CA, PIK3CB, PIK3CD, PIK3CG, PIK3R3, PIK3R4, PIK3R5, PIK3R6, PIK3R1, PIK3R2, AKT1, AKT2, AKT3

Caption: The role of Zinc in DKD through the regulation of HIF-1α. (A) Zinc supplementation may hinder the activation of HIF-1α by inhibiting the intranuclear shift of HIF-1α and destroying the heterodimerization of HIF-1. (B) Zinc can inhibit HIF-1-induced VEGF expression. (C) Zinc supplementation inhibits the expression of HIF-1α may involve the activation of zinc-induced PI3K/Akt/GSK-3β signal pathway.the anti-fibrosis effect of zinc may be lowered by inhibiting the activation of PI3K/Akt/GSK-3β signaling pathway to inhibit the hypoxia-induced HIF-1α accumulation and the change of EMT markers. (D) Zinc supplementation can reduce the expression decline of HIF-1α in cells by promoting the degradation of HIF-1α in the proteasome pathway, thus inhibiting the adverse effects of HIF-1α in the late stage of DKD
Paper: Research progress of hypoxia-inducible factor-1α and zinc in the mechanism of diabetic kidney disease. Wei Qin, et al. Front Pharmacol. 2025;16(NA). PMC11847805, F4
Pathway figure: Zinc in DKD through the regulation of HIF-1A
